Vildagliptin
Rattus norvegicus, Comparative Toxicogenomics Database, MeSH D000077597

Vildagliptin results in decreased expression of protein:
- Atf4 (PMID 34081941)

Interactions in context:
- [dapagliflozin co-treated with Vildagliptin] inhibits the reaction [Dietary Fats results in decreased phosphorylation of AKT1 protein] (PMID 28807765)
- Vildagliptin inhibits the reaction [Dietary Fats results in decreased phosphorylation of AKT1 protein] (PMID 28807765)
- Vildagliptin inhibits the reaction [Dietary Fats results in increased expression of ATF6 protein] (PMID 34081941)
- [Vildagliptin co-treated with dapagliflozin] inhibits the reaction [Dietary Fats results in increased expression of BAX protein] (PMID 28807765)
- Vildagliptin inhibits the reaction [Dietary Fats results in increased expression of BAX protein] (PMID 28807765, 34081941)
- [dapagliflozin co-treated with Vildagliptin] inhibits the reaction [Dietary Fats results in decreased expression of BCL2 protein] (PMID 28807765)
- Vildagliptin inhibits the reaction [Dietary Fats results in decreased expression of BCL2 protein] (PMID 28807765)
- Vildagliptin inhibits the reaction [Dietary Fats results in increased expression of CAPN2 protein] (PMID 34081941)
- Vildagliptin inhibits the reaction [Dietary Fats results in increased cleavage of CASP12 protein] (PMID 34081941)
- Vildagliptin inhibits the reaction [Dietary Fats results in increased expression of DDIT3 protein] (PMID 34081941)
- Vildagliptin inhibits the reaction [Dietary Fats results in increased phosphorylation of EIF2AK3 protein] (PMID 34081941)
- Vildagliptin inhibits the reaction [Dietary Fats results in increased phosphorylation of EIF2S1 protein] (PMID 34081941)
- Vildagliptin inhibits the reaction [Dietary Fats results in increased phosphorylation of ERN1 protein] (PMID 34081941)
- Vildagliptin inhibits the reaction [Dietary Fats results in increased expression of HAVCR1 protein] (PMID 34081941)
- Vildagliptin inhibits the reaction [Dietary Fats results in increased expression of HSPA5 protein] (PMID 34081941)
- dapagliflozin promotes the reaction [Vildagliptin inhibits the reaction [Dietary Fats results in increased expression of INS1 protein]] (PMID 28807765)
- Vildagliptin inhibits the reaction [Dietary Fats results in increased expression of INS1 protein] (PMID 28807765)
- [dapagliflozin co-treated with Vildagliptin] inhibits the reaction [Dietary Fats results in decreased phosphorylation of INSR protein] (PMID 28807765)
- Vildagliptin inhibits the reaction [Dietary Fats results in decreased phosphorylation of INSR protein] (PMID 28807765)
- Vildagliptin inhibits the reaction [Dietary Fats results in increased expression of LCN2 protein] (PMID 34081941)
- [dapagliflozin co-treated with Vildagliptin] inhibits the reaction [Dietary Fats results in increased phosphorylation of RELA protein] (PMID 28807765)
- Vildagliptin inhibits the reaction [Dietary Fats results in increased phosphorylation of RELA protein] (PMID 28807765)
- Vildagliptin inhibits the reaction [Dietary Fats results in decreased expression of SLC22A8 protein] (PMID 34081941)

Effects on cell and tissue processes:
- [Vildagliptin affects response to wounding] which results in increased activation of protein kinase B activity, in Ileum (PMID 32171571)
- [Vildagliptin affects response to wounding] which results in increased cell redox homeostasis, in Ileum (PMID 32171571)
- [[Vildagliptin affects response to wounding] which results in increased cell redox homeostasis] which results in increased abundance of Sulfhydryl Compounds, in Ileum (PMID 32171571)
- Vildagliptin inhibits the reaction [Carbon Tetrachloride results in decreased cellular metabolic process], in Hepatocytes, Cells, Cultured (PMID 32956689)
- [Vildagliptin co-treated with dapagliflozin] inhibits the reaction [Dietary Fats results in increased cholesterol biosynthetic process], in Plasma (PMID 28807765)
- Vildagliptin inhibits the reaction [Dietary Fats results in increased cholesterol biosynthetic process], in Plasma (PMID 28807765)
- Vildagliptin inhibits the reaction [Dietary Fats results in decreased cholesterol homeostasis], in Plasma (PMID 34081941)
- Vildagliptin inhibits the reaction [[Dietary Fats results in decreased cholesterol homeostasis] which results in increased abundance of Cholesterol], in Plasma (PMID 34081941)
- Vildagliptin inhibits the reaction [Dietary Fats results in decreased creatinine metabolic process], in Plasma (PMID 34081941)
- Vildagliptin inhibits the reaction [[Dietary Fats results in decreased creatinine metabolic process] which results in increased abundance of Creatinine], in Plasma (PMID 34081941)
- Vildagliptin inhibits the reaction [Dietary Fats results in increased glutathione metabolic process], in Kidney (PMID 34081941)
- Vildagliptin inhibits the reaction [[Dietary Fats results in increased glutathione metabolic process] which results in decreased abundance of Glutathione], in Kidney (PMID 34081941)
- [Vildagliptin affects response to wounding] which affects I-kappaB kinase/NF-kappaB signaling, in Ileum (PMID 32171571)
- [Vildagliptin affects response to wounding] which affects intestinal epithelial structure maintenance, in Ileum (PMID 32171571)
- dapagliflozin promotes the reaction [Vildagliptin inhibits the reaction [Dietary Fats results in increased lipid catabolic process]], in Brain (PMID 28807765)
- Vildagliptin inhibits the reaction [Dietary Fats results in increased lipid catabolic process], in Serum (PMID 28807765)
- Vildagliptin inhibits the reaction [Dietary Fats results in increased lipid catabolic process], in Brain (PMID 28807765)
- Vildagliptin promotes the reaction [dapagliflozin inhibits the reaction [Dietary Fats results in increased lipid catabolic process]], in Brain (PMID 28807765)
- [Vildagliptin affects response to wounding] which affects lipid oxidation, in Ileum (PMID 32171571)
- [[Vildagliptin affects response to wounding] which affects lipid oxidation] which affects the abundance of Thiobarbituric Acid Reactive Substances, in Ileum (PMID 32171571)
- Vildagliptin inhibits the reaction [Dietary Fats results in increased lipid oxidation], in Kidney (PMID 34081941)
- Vildagliptin inhibits the reaction [[Dietary Fats results in increased lipid oxidation] which results in increased abundance of Malondialdehyde], in Kidney (PMID 34081941)
- [dapagliflozin co-treated with Vildagliptin] inhibits the reaction [Dietary Fats results in decreased mitochondrion organization], in Brain, Mitochondria (PMID 28807765)
- Vildagliptin inhibits the reaction [Dietary Fats results in decreased mitochondrion organization], in Brain, Mitochondria (PMID 28807765)
- Vildagliptin inhibits the reaction [Dietary Fats results in decreased organic anion transport], in Kidney (PMID 34081941)
- Vildagliptin inhibits the reaction [[Dietary Fats results in decreased organic anion transport] which results in decreased uptake of estrone sulfate], in Kidney (PMID 34081941)
- Vildagliptin inhibits the reaction [Dietary Fats results in increased positive regulation of apoptotic process], in Kidney (PMID 34081941)
- Vildagliptin inhibits the reaction [Dietary Fats results in increased positive regulation of JNK cascade], in Kidney (PMID 34081941)
- [Vildagliptin affects response to wounding] which results in increased positive regulation of phosphatidylinositol 3-kinase signaling, in Ileum (PMID 32171571)
- Vildagliptin inhibits the reaction [Dietary Fats results in increased positive regulation of response to endoplasmic reticulum stress], in Kidney (PMID 34081941)
- Vildagliptin inhibits the reaction [Dietary Fats results in increased positive regulation of response to oxidative stress], in Kidney (PMID 34081941)
- [Vildagliptin co-treated with dapagliflozin] inhibits the reaction [Dietary Fats results in increased reactive oxygen species biosynthetic process], in Brain, Mitochondria (PMID 28807765)
- Vildagliptin inhibits the reaction [Dietary Fats results in increased reactive oxygen species biosynthetic process], in Brain, Mitochondria (PMID 28807765)
- [Vildagliptin affects response to wounding] which affects regulation of collagen biosynthetic process, in Ileum (PMID 32171571)
- [Vildagliptin affects response to wounding] which affects regulation of epithelial to mesenchymal transition, in Ileum (PMID 32171571)
- [Vildagliptin affects response to wounding] which affects regulation of fibroblast proliferation, in Ileum (PMID 32171571)
- [Vildagliptin affects response to wounding] which affects regulation of humoral immune response mediated by circulating immunoglobulin, in Ileum (PMID 32171571)
- [Vildagliptin co-treated with dapagliflozin] inhibits the reaction [Dietary Fats affects regulation of mitochondrial membrane potential], in Brain, Mitochondria (PMID 28807765)
- Vildagliptin inhibits the reaction [Dietary Fats affects regulation of mitochondrial membrane potential], in Brain, Mitochondria (PMID 28807765)
- [Vildagliptin affects response to wounding] which affects regulation of organ growth, in Colon (PMID 32171571)
- [Vildagliptin affects response to wounding] which affects regulation of organ growth, in Spleen (PMID 32171571)
- Vildagliptin affects response to wounding, in Common Bile Duct (PMID 32171571)
- [Vildagliptin affects response to wounding] which affects the expression of CDH1 protein, in Ileum (PMID 32171571)
- [Vildagliptin affects response to wounding] which affects the expression of CDH2 protein, in Ileum (PMID 32171571)
- [Vildagliptin affects response to wounding] which affects the expression of CTNNB1 protein modified form, in Ileum (PMID 32171571)
- [Vildagliptin affects response to wounding] which affects the expression of MPO protein, in Ileum (PMID 32171571)
- [Vildagliptin affects response to wounding] which affects the expression of SNAI1 protein, in Ileum (PMID 32171571)
- [Vildagliptin affects response to wounding] which affects the expression of TNF protein, in Ileum (PMID 32171571)
- [Vildagliptin affects response to wounding] which affects the expression of ZEB1 protein, in Ileum (PMID 32171571)
- [Vildagliptin affects response to wounding] which results in decreased expression of DPP4 protein, in Ileum (PMID 32171571)
- [Vildagliptin affects response to wounding] which results in increased expression of CCND1 protein, in Ileum (PMID 32171571)
- [Vildagliptin affects response to wounding] which results in increased expression of CREB1 protein modified form, in Ileum (PMID 32171571)
- [Vildagliptin affects response to wounding] which results in increased expression of GCG protein modified form, in Ileum (PMID 32171571)
- [Vildagliptin affects response to wounding] which results in increased expression of GSK3B protein modified form, in Ileum (PMID 32171571)
- [Vildagliptin affects response to wounding] which results in increased expression of IGF1 protein, in Ileum (PMID 32171571)
